# Trimethadione Drug Metabolism Action Pathway (PW144473)

Organism: Homo sapiens
Category: Drug Action

## Compounds and other labels in the diagram
Trimethadione